EC 3.6.1.53: Mn2+-dependent ADP-ribose/CDP-alcohol diphosphatase (BRENDA) (part 1 of 2)
Reaction: ADP-D-ribose + H2O = AMP + D-ribose 5-phosphate
Class: Hydrolases > Acting on acid anhydrides > In phosphorus-containing anhydrides
Synonyms: ADPRibase-I, ADPRibase-II, ADPRibase-Mn, Adprm, Mn(2+)-dependent ADP-ribose/CDP-alcohol pyrophosphatase, Mn2+-dependent ADP-ribose/CDP-alcohol pyrophosphatase
BRENDA pathways: purine metabolism
KEGG pathways: Biosynthesis of secondary metabolites; Purine metabolism

Protein in Homo sapiens: ADPRM (W0NWJ0) [Cabezas 2015]; ADPRM (Q3LIE5) [Ribeiro 2018]
Natural substrates and products in Homo sapiens: ADP-D-ribose + H2O -> AMP + D-ribose 5-phosphate [Ribeiro 2018]; CDP-choline + H2O -> CMP + phosphocholine [Ribeiro 2018]; cyclic ADP-ribose + H2O -> N1-(5-phosphoribosyl)-AMP [Ribeiro 2018]; ADP-ribose/CDP-alcohol diphosphatase (ADPRibase-Mn) acts as cyclic ADP-ribose (cADPR) phosphohydrolase with much lower efficiency than on its major substrates [Ribeiro 2018]; NADP+ + H2O -> nicotinic acid mononucleotide + phosphate [Ribeiro 2018]
Substrates and products in Homo sapiens: 2',3'-cAMP + H2O -> ? [Cabezas 2015]; ADP-ribose + H2O -> AMP + D-ribose 5-phosphate [Cabezas 2015]; CDP-choline + H2O -> CMP + phosphocholine [Cabezas 2015]; cyclic ADP-ribose + H2O -> N1-(5-phosphoribosyl)-AMP [Cabezas 2015]
Metals and ions in Homo sapiens: Mn2+ (dependent on, dinuclear metal centre) [Ribeiro 2018]
KM in Homo sapiens: 0.06 mM for ADP-ribose (wild-type, pH 7.5, 37°C) [Cabezas 2015]; 0.077 mM for ADP-ribose (mutant F37Y, pH 7.5, 37°C) [Cabezas 2015]; 0.078 mM for ADP-ribose (mutant H111N, pH 7.5, 37°C) [Cabezas 2015]; 0.094 mM for ADP-ribose (mutant C253A, pH 7.5, 37°C) [Cabezas 2015]; 0.115 mM for ADP-ribose (mutant R43A, pH 7.5, 37°C) [Cabezas 2015]; 0.13 mM for ADP-ribose (mutant L196A, pH 7.5, 37°C) [Cabezas 2015]; 0.14 mM for ADP-ribose (mutant H111A, pH 7.5, 37°C) [Cabezas 2015]; 0.2 mM for cyclic ADP-ribose (mutant C253A, pH 7.5, 37°C) [Cabezas 2015]; 0.2 mM for ADP-ribose (mutant Q27H, pH 7.5, 37°C) [Cabezas 2015]; 0.29 mM for ADP-ribose (mutant N110A, pH 7.5, 37°C) [Cabezas 2015]; 0.35 mM for CDP-choline (wild-type, pH 7.5, 37°C) [Cabezas 2015]; 0.43 mM for CDP-choline (mutant F37Y, pH 7.5, 37°C) [Cabezas 2015]; 0.46 mM for cyclic ADP-ribose (mutant F37A/L196F/C253A, pH 7.5, 37°C) [Cabezas 2015]; 0.47 mM for CDP-choline (mutant L196A, pH 7.5, 37°C) [Cabezas 2015]; 0.5 mM for CDP-choline (mutant C253A, pH 7.5, 37°C) [Cabezas 2015]; 0.78 mM for cyclic ADP-ribose (wild-type, pH 7.5, 37°C) [Cabezas 2015]; 0.97 mM for CDP-choline (mutant F37A, pH 7.5, 37°C) [Cabezas 2015]; 1.05 mM for 2',3'-cAMP (mutant N110A, pH 7.5, 37°C) [Cabezas 2015]; 1.15 mM for ADP-ribose (mutant F37A, pH 7.5, 37°C) [Cabezas 2015]; 1.15 mM for ADP-ribose (mutant F37A/L196A, pH 7.5, 37°C) [Cabezas 2015]; 1.2 mM for ADP-ribose (mutant F37A/L196F/C253A, pH 7.5, 37°C) [Cabezas 2015]; 1.25 mM for CDP-choline (mutant F37A/L196A, pH 7.5, 37°C) [Cabezas 2015]; 1.25 mM for 2',3'-cAMP (mutant H111A, pH 7.5, 37°C) [Cabezas 2015]; 1.5 mM for CDP-choline (mutant F37A/L196F, pH 7.5, 37°C) [Cabezas 2015]; 1.6 mM for ADP-ribose (mutant F37A/L196F, pH 7.5, 37°C) [Cabezas 2015]; 1.7 mM for CDP-choline (mutant F37A/L196F/C253A, pH 7.5, 37°C) [Cabezas 2015]; 1.8 mM for 2',3'-cAMP (mutant H111N, pH 7.5, 37°C) [Cabezas 2015]; 2.1 mM for ADP-ribose (mutant F210A, pH 7.5, 37°C) [Cabezas 2015]; 2.3 mM for 2',3'-cAMP (mutant Q27H, pH 7.5, 37°C) [Cabezas 2015]; 2.4 mM for 2',3'-cAMP (wild-type, pH 7.5, 37°C) [Cabezas 2015]; 2.5 mM for 2',3'-cAMP (mutant F37Y, pH 7.5, 37°C) [Cabezas 2015]; 2.6 mM for 2',3'-cAMP (mutant C253A, pH 7.5, 37°C) [Cabezas 2015]; 2.7 mM for CDP-choline (mutant H111N, pH 7.5, 37°C) [Cabezas 2015]; 2.7 mM for CDP-choline (mutant Q27H, pH 7.5, 37°C) [Cabezas 2015]; 3.4 mM for 2',3'-cAMP (mutant L196A, pH 7.5, 37°C) [Cabezas 2015]; 4 mM for CDP-choline (mutant N110A, pH 7.5, 37°C) [Cabezas 2015]
KM in Homo sapiens: 4.8 mM for 2',3'-cAMP (mutant F37A/L196A, pH 7.5, 37°C) [Cabezas 2015]; 5.1 mM for 2',3'-cAMP (mutant F37A, pH 7.5, 37°C) [Cabezas 2015]; 5.2 mM for 2',3'-cAMP (mutant F37A/L196F/C253A, pH 7.5, 37°C) [Cabezas 2015]; 7.1 mM for 2',3'-cAMP (mutant F37A/L196F, pH 7.5, 37°C) [Cabezas 2015]; 7.5 mM for CDP-choline (mutant H111A, pH 7.5, 37°C) [Cabezas 2015]; 7.6 mM for 2',3'-cAMP (mutant F210A, pH 7.5, 37°C) [Cabezas 2015]; 7.6 mM for 2',3'-cAMP (mutant R43A, pH 7.5, 37°C) [Cabezas 2015]; 9 mM for CDP-choline (mutant R43A, pH 7.5, 37°C) [Cabezas 2015]; 11 mM for CDP-choline (mutant F210A, pH 7.5, 37°C) [Cabezas 2015]
kcat in Homo sapiens: 0.003 s-1 for ADP-ribose (mutant R43A, pH 7.5, 37°C) [Cabezas 2015]; 0.025 s-1 for CDP-choline (mutant R43A, pH 7.5, 37°C) [Cabezas 2015]; 0.11 s-1 for 2',3'-cAMP (mutant N110A, pH 7.5, 37°C) [Cabezas 2015]; 0.47 s-1 for ADP-ribose (mutant H111A, pH 7.5, 37°C) [Cabezas 2015]; 0.95 s-1 for 2',3'-cAMP (mutant R43A, pH 7.5, 37°C) [Cabezas 2015]; 2-8 s-1 for 2',3'-cAMP (mutant F37A/L196F, pH 7.5, 37°C) [Cabezas 2015]; 2.2 s-1 for CDP-choline (mutant H111A, pH 7.5, 37°C) [Cabezas 2015]; 2.3 s-1 for ADP-ribose (mutant H111N, pH 7.5, 37°C) [Cabezas 2015]; 2.7 s-1 for 2',3'-cAMP (mutant F210A, pH 7.5, 37°C) [Cabezas 2015]; 3-6 s-1 for 2',3'-cAMP (mutant F37A, pH 7.5, 37°C) [Cabezas 2015]; 3.2 s-1 for cyclic ADP-ribose (wild-type, pH 7.5, 37°C) [Cabezas 2015]; 4.3 s-1 for ADP-ribose (mutant N110A, pH 7.5, 37°C) [Cabezas 2015]; 4.3 s-1 for 2',3'-cAMP (mutant Q27H, pH 7.5, 37°C) [Cabezas 2015]; 5.3 s-1 for CDP-choline (mutant H111N, pH 7.5, 37°C) [Cabezas 2015]; 5.7 s-1 for CDP-choline (mutant N110A, pH 7.5, 37°C) [Cabezas 2015]; 7 s-1 for ADP-ribose (mutant F37A/L196A, pH 7.5, 37°C) [Cabezas 2015]; 7.4 s-1 for 2',3'-cAMP (mutant H111A, pH 7.5, 37°C) [Cabezas 2015]; 8 s-1 for ADP-ribose (mutant F37A/L196F, pH 7.5, 37°C) [Cabezas 2015]; 8.9 s-1 for cyclic ADP-ribose (mutant C253A, pH 7.5, 37°C) [Cabezas 2015]; 10 s-1 for ADP-ribose (mutant Q27H, pH 7.5, 37°C) [Cabezas 2015]; 13 s-1 for ADP-ribose (mutant F37A/L196F/C253A, pH 7.5, 37°C) [Cabezas 2015]; 14 s-1 for ADP-ribose (mutant F37A, pH 7.5, 37°C) [Cabezas 2015]; 16 s-1 for cyclic ADP-ribose (mutant F37A/L196F/C253A, pH 7.5, 37°C) [Cabezas 2015]; 16 s-1 for ADP-ribose (mutant L196A, pH 7.5, 37°C) [Cabezas 2015]; 19 s-1 for ADP-ribose (mutant F210A, pH 7.5, 37°C) [Cabezas 2015]; 19 s-1 for 2',3'-cAMP (mutant F37A/L196A, pH 7.5, 37°C) [Cabezas 2015]; 20 s-1 for 2',3'-cAMP (mutant F37A/L196F/C253A, pH 7.5, 37°C) [Cabezas 2015]; 25 s-1 for CDP-choline (mutant F37A/L196A, pH 7.5, 37°C) [Cabezas 2015]; 26 s-1 for CDP-choline (mutant F37A/L196F, pH 7.5, 37°C) [Cabezas 2015]; 29 s-1 for CDP-choline (mutant L196A, pH 7.5, 37°C) [Cabezas 2015]; 30 s-1 for 2',3'-cAMP (mutant L196A, pH 7.5, 37°C) [Cabezas 2015]; 33 s-1 for CDP-choline (mutant F37A, pH 7.5, 37°C) [Cabezas 2015]; 34 s-1 for 2',3'-cAMP (mutant H111N, pH 7.5, 37°C) [Cabezas 2015]; 35 s-1 for ADP-ribose (wild-type, pH 7.5, 37°C) [Cabezas 2015]; 37 s-1 for CDP-choline (mutant F37A/L196F/C253A, pH 7.5, 37°C) [Cabezas 2015]; 39 s-1 for CDP-choline (mutant Q27H, pH 7.5, 37°C) [Cabezas 2015]
kcat in Homo sapiens: 50 s-1 for CDP-choline (wild-type, pH 7.5, 37°C) [Cabezas 2015]; 50 s-1 for CDP-choline (mutant F210A, pH 7.5, 37°C) [Cabezas 2015]; 50 s-1 for ADP-ribose (mutant F37Y, pH 7.5, 37°C) [Cabezas 2015]; 60 s-1 for 2',3'-cAMP (wild-type, pH 7.5, 37°C) [Cabezas 2015]; 70 s-1 for 2',3'-cAMP (mutant F37Y, pH 7.5, 37°C) [Cabezas 2015]; 76 s-1 for CDP-choline (mutant F37Y, pH 7.5, 37°C) [Cabezas 2015]; 79 s-1 for CDP-choline (mutant C253A, pH 7.5, 37°C) [Cabezas 2015]; 83 s-1 for 2',3'-cAMP (mutant C253A, pH 7.5, 37°C) [Cabezas 2015]; 97 s-1 for ADP-ribose (mutant C253A, pH 7.5, 37°C) [Cabezas 2015]
kcat/KM in Homo sapiens: 0.0001 mM-1 s-1 for cyclic ADP-ribose (mutant R43A, pH 7.5, 37°C) [Cabezas 2015]; 0.006 mM-1 s-1 for CDP-choline (mutant R43A, pH 7.5, 37°C) [Cabezas 2015]; 0.03 mM-1 s-1 for ADP-ribose (mutant R43A, pH 7.5, 37°C) [Cabezas 2015]; 0.07 mM-1 s-1 for cyclic ADP-ribose (mutant H111A, pH 7.5, 37°C) [Cabezas 2015]; 0.08 mM-1 s-1 for cyclic ADP-ribose (mutant F210A, pH 7.5, 37°C) [Cabezas 2015]; 0.1 mM-1 s-1 for 2',3'-cAMP (mutant N110A, pH 7.5, 37°C) [Cabezas 2015]; 0.13 mM-1 s-1 for cyclic ADP-ribose (mutant N110A, pH 7.5, 37°C) [Cabezas 2015]; 0.13 mM-1 s-1 for 2',3'-cAMP (mutant R43A, pH 7.5, 37°C) [Cabezas 2015]; 0.15 mM-1 s-1 for cyclic ADP-ribose (mutant Q27H, pH 7.5, 37°C) [Cabezas 2015]; 0.29 mM-1 s-1 for cyclic ADP-ribose (mutant H111N, pH 7.5, 37°C) [Cabezas 2015]; 0.3 mM-1 s-1 for CDP-choline (mutant H111A, pH 7.5, 37°C) [Cabezas 2015]; 0.4 mM-1 s-1 for 2',3'-cAMP (mutant F210A, pH 7.5, 37°C) [Cabezas 2015]; 0.9 mM-1 s-1 for cyclic ADP-ribose (mutant F37A/L196A, pH 7.5, 37°C) [Cabezas 2015]; 0.9 mM-1 s-1 for cyclic ADP-ribose (mutant L196A, pH 7.5, 37°C) [Cabezas 2015]; 1.3 mM-1 s-1 for cyclic ADP-ribose (mutant F37A, pH 7.5, 37°C) [Cabezas 2015]; 1.5 mM-1 s-1 for CDP-choline (mutant N110A, pH 7.5, 37°C) [Cabezas 2015]; 1.6 mM-1 s-1 for cyclic ADP-ribose (mutant F37A/L196F, pH 7.5, 37°C) [Cabezas 2015]; 1.9 mM-1 s-1 for 2',3'-cAMP (mutant Q27H, pH 7.5, 37°C) [Cabezas 2015]; 2 mM-1 s-1 for CDP-choline (mutant H111N, pH 7.5, 37°C) [Cabezas 2015]; 3 mM-1 s-1 for ADP-ribose (mutant H111A, pH 7.5, 37°C) [Cabezas 2015]; 3.9 mM-1 s-1 for 2',3'-cAMP (mutant F37A/L196F, pH 7.5, 37°C) [Cabezas 2015]; 4 mM-1 s-1 for cyclic ADP-ribose (wild-type, pH 7.5, 37°C) [Cabezas 2015]; 4 mM-1 s-1 for CDP-choline (mutant F210A, pH 7.5, 37°C) [Cabezas 2015]; 4 mM-1 s-1 for 2',3'-cAMP (mutant F37A/L196A, pH 7.5, 37°C) [Cabezas 2015]; 4 mM-1 s-1 for 2',3'-cAMP (mutant F37A/L196F/C253A, pH 7.5, 37°C) [Cabezas 2015]; 4.1 mM-1 s-1 for cyclic ADP-ribose (mutant F37Y, pH 7.5, 37°C) [Cabezas 2015]; 4.8 mM-1 s-1 for ADP-ribose (mutant F37A/L196F, pH 7.5, 37°C) [Cabezas 2015]; 6 mM-1 s-1 for ADP-ribose (mutant F37A/L196A, pH 7.5, 37°C) [Cabezas 2015]; 6 mM-1 s-1 for 2',3'-cAMP (mutant H111A, pH 7.5, 37°C) [Cabezas 2015]; 7 mM-1 s-1 for 2',3'-cAMP (mutant F37A, pH 7.5, 37°C) [Cabezas 2015]; 9 mM-1 s-1 for ADP-ribose (mutant F210A, pH 7.5, 37°C) [Cabezas 2015]; 9 mM-1 s-1 for 2',3'-cAMP (mutant L196A, pH 7.5, 37°C) [Cabezas 2015]; 11 mM-1 s-1 for ADP-ribose (mutant F37A/L196F/C253A, pH 7.5, 37°C) [Cabezas 2015]
kcat/KM in Homo sapiens: 12 mM-1 s-1 for ADP-ribose (mutant F37A, pH 7.5, 37°C) [Cabezas 2015]; 14 mM-1 s-1 for CDP-choline (mutant Q27H, pH 7.5, 37°C) [Cabezas 2015]; 15 mM-1 s-1 for ADP-ribose (mutant N110A, pH 7.5, 37°C) [Cabezas 2015]; 17 mM-1 s-1 for CDP-choline (mutant F37A/L196F, pH 7.5, 37°C) [Cabezas 2015]; 19 mM-1 s-1 for 2',3'-cAMP (mutant H111N, pH 7.5, 37°C) [Cabezas 2015]; 21 mM-1 s-1 for CDP-choline (mutant F37A/L196A, pH 7.5, 37°C) [Cabezas 2015]; 22 mM-1 s-1 for CDP-choline (mutant F37A/L196F/C253A, pH 7.5, 37°C) [Cabezas 2015]; 25 mM-1 s-1 for 2',3'-cAMP (wild-type, pH 7.5, 37°C) [Cabezas 2015]; 28 mM-1 s-1 for 2',3'-cAMP (mutant F37Y, pH 7.5, 37°C) [Cabezas 2015]; 29 mM-1 s-1 for ADP-ribose (mutant H111N, pH 7.5, 37°C) [Cabezas 2015]; 32 mM-1 s-1 for 2',3'-cAMP (mutant C253A, pH 7.5, 37°C) [Cabezas 2015]; 34 mM-1 s-1 for CDP-choline (mutant F37A, pH 7.5, 37°C) [Cabezas 2015]; 35.5 mM-1 s-1 for cyclic ADP-ribose (mutant F37A/L196F/C253A, pH 7.5, 37°C) [Cabezas 2015]; 44 mM-1 s-1 for cyclic ADP-ribose (mutant C253A, pH 7.5, 37°C) [Cabezas 2015]; 52 mM-1 s-1 for ADP-ribose (mutant Q27H, pH 7.5, 37°C) [Cabezas 2015]; 62 mM-1 s-1 for CDP-choline (mutant L196A, pH 7.5, 37°C) [Cabezas 2015]; 120 mM-1 s-1 for ADP-ribose (mutant L196A, pH 7.5, 37°C) [Cabezas 2015]; 150 mM-1 s-1 for CDP-choline (wild-type, pH 7.5, 37°C) [Cabezas 2015]; 160 mM-1 s-1 for CDP-choline (mutant C253A, pH 7.5, 37°C) [Cabezas 2015]; 180 mM-1 s-1 for CDP-choline (mutant F37Y, pH 7.5, 37°C) [Cabezas 2015]; 590 mM-1 s-1 for ADP-ribose (wild-type, pH 7.5, 37°C) [Cabezas 2015]; 650 mM-1 s-1 for ADP-ribose (mutant F37Y, pH 7.5, 37°C) [Cabezas 2015]; 1000 mM-1 s-1 for ADP-ribose (mutant C253A, pH 7.5, 37°C) [Cabezas 2015]
Function in Homo sapiens: evolution (ADPRibase-Mn enzymes contain the dinuclear metal centre typical of the metallo-dependent phosphatases SCOP2 superfamily, forming within it a family of their own named as ADPRibase-Mn-like. ADPRibase-Mn proteins constitute also a functional family in the CATH classification, within cluster SC:3 of superfamily 3.60.21.10) [Ribeiro 2018]; physiological function (cyclic ADP-ribose (cADPR) is a messenger for Ca2+ mobilization. Its turnover is believed to occur by glycohydrolysis to ADP-ribose. ADP-ribose/CDP-alcohol diphosphatase (ADPRibase-Mn) acts as cADPR phosphohydrolase with much lower efficiency than on its major substrates) [Ribeiro 2018]
Source tissue in Homo sapiens: liver [Cabezas 2015, Ribeiro 2018]
Variants in Homo sapiens: C253A (10fold increase of the catalytic efficiency for cyclic ADP-ribose) [Cabezas 2015]; C253A (Cys253 is hindering for cADPR phosphohydrolase activity, specific tenfold gain of efficiency with cyclic ADP-ribose) [Cabezas 2015]; F210A (mutation lowers 40-70fold the catalytic efficiency for ADP-ribose, CDP-choline and 2',3'-cAMP hydrolysis, and 500fold for cyclic ADP-ribose) [Cabezas 2015]; F37A (Phe37 is needed for ADP-ribose preference without catalytic effect) [Cabezas 2015]; F37A/L196A (modest enhancement of the inhibitory effect over that of the F37A point mutation) [Cabezas 2015]; F37A/L196F (modest enhancement of the inhibitory effect over that of the F37A point mutation) [Cabezas 2015]; F37A/L196F/C253A (cyclic ADP-ribose is the best substrate, with a 8fold increase in catalytic efficiency compared to wild-type) [Cabezas 2015]; F37Y (kinetic parameters similar to wild-type) [Cabezas 2015]; H111A (marked decrease in efficiency with all substrates except 2',3'-cAMP) [Cabezas 2015]; H111N (marked decrease in efficiency with all substrates except 2',3'-cAMP) [Cabezas 2015]; L196A (modest 2-5fold decrease of catalytic efficiency with the substrates tested) [Cabezas 2015]; N110A (reduction of catalytic efficiency is stronger for the hydrolysis of CDP-choline or 2',3'-cAMP than for the hydrolysis of ADP-ribose or cADPR. The decrease of kcat value is stronger for the hydrolysis of 2',3'-cAMP) [Cabezas 2015]; Q27H (for ADP-ribose, modest negative effects of similar magnitude in catalysis and in substrate binding. For CDP-choline, the substitution affects only binding. For 2',3'-cAMP, the substitution affects catalysis, not binding) [Cabezas 2015]; R43A (Arg43 is essential for catalysis, drastic efficiency loss of the mutant) [Cabezas 2015]; F37A/L196F/C253A (site-directed mutagenesis, specific cyclic ADP-ribose phosphohydrolase obtained by mutagenic engineering of Mn2+-dependent ADP-ribose/CDP-alcohol diphosphatase. Mutagenesis of human ADPRibase-Mn at Phe37, Leu196 and Cys253 alters its specificity, the best substrate of the mutant is cyclic ADP-ribose (cADPR), the Cys253 mutation is essential for cADPR preference. The proximity to the northern ribose of cADPR in docking models indicates Cys253 is a steric constraint for cADPR positioning) [Ribeiro 2018]; F37A/L196F/C253G (site-directed mutagenesis, the mutant with a smaller residue 253 shows increased cADPR specificity) [Ribeiro 2018]; F37A/L196F/D250A/C253G (site-directed mutagenesis, the quadruple mutant shows a detrimental effect of the D250A substitution on the efficiency with all substrates (1.3-3.4fold decrease), and more markedly so for cADPR, such that the substrate efficiency ratios are less favourable than for the triple mutant F37A/ L196F/C253G) [Ribeiro 2018]
Variants in Homo sapiens: F37A/L196F/V252A/C253G (site-directed mutagenesis, the mutant with displays the desired specificity, with cADPR kcat/KM is about 20-200fold larger than for any other substrate) [Ribeiro 2018]; F37A/L196F/V252A/C253G (site-directed mutagenesis, the quadruple mutant shows detrimental effects of the V252A substitution on the efficiency with ADP-ribose, CDP-choline and 2',3'-cAMP (1.1-2.8fold decrease) while it increases 2fold the efficiency with cADPR. F37A/L196F/V252A/C253G-ADPRibase-Mn displays substrate efficiency ratios highly) [Ribeiro 2018]; F37A/L196F/V252A/C253G/T279A (site-directed mutagenesis) [Ribeiro 2018]; design of mutations at or near residue 253 of human ADPRibase-Mn, in the vicinity of the adenine N1-linked (northern) ribose of cADPR, for altering the substrate specificity of the enzyme, overview [Ribeiro 2018]
Subunits in Homo sapiens: x * 40500, recombinant enzyme, SDS-PAGE [Ribeiro 2018]
pH optimum in Homo sapiens: 7.5 (assay at) [Ribeiro 2018]
Temperature optimum in Homo sapiens: 37 °C (assay at) [Ribeiro 2018]
Crystal structure in Homo sapiens: substrate docking on a homology model of human ADPRibase-Mn suggests possible interactions of ADP-ribose with residue Cys253, within the metallo-dependent phosphatases signature with Gln27, Asn110, His111, or in unique structural regions of the ADPRibase-Mn family, residues Phe37 and Arg43 and Phe210 [Cabezas 2015]
Cloning in Homo sapiens: gene ADPRM, cloned from liver, recombinant expression of GST-tagged wild-type and mutant enzymes in Escherichia coli strain BL21 [Ribeiro 2018]
Purification in Homo sapiens: recombinant GST-tagged wild-type and mutant enzymes from Escherichia coli strain BL21 by glutathione affinity chromatography, proteolytic tag cleavage [Ribeiro 2018]
Names used in Homo sapiens: ADP-ribose/CDP-alcohol diphosphatase [Ribeiro 2018]; ADPRibase-Mn [Ribeiro 2018]; cADPR phosphohydrolase [Ribeiro 2018]; see also for EC 3.6.1.13 [Ribeiro 2018]

Protein in Rattus norvegicus: studied in [Canales 1995, Canales 2009]; Adprm (Q5M886) (Adprm (Q5M886): bifunctional Mn2+-dependent ADP-ribose/CDP-alcohol diphosphatase) [Canales 2008]
Natural substrates and products in Rattus norvegicus: ADP-ribose + H2O -> AMP + D-ribose 5-phosphate (best substrate) [Canales 2009]; cyclic ADP-ribose + H2O -> N1-(5-phosphoribosyl)-AMP (cADPR is an ADPRibase-Mn ligand and substrate) [Canales 2009]; ADPRibase-Mn hydrolyzes the phosphoanhydride linkages of ADP-ribose, CDP-choline, CDP-glycerol, CDP-ethanolamine, and ADP with decreasing efficiencies, requiring low micromolar Mn2+ concentrations not substituted by Mg2+. ADPRibase-Mn hydrolyzes ADP-ribose, CDP-choline, CDP-glycerol and CDP-ethanolamine with decreasing catalytic efficiencies [Canales 2009]
Substrates and products in Rattus norvegicus: adenosine 5'-diphospho-5'-adenosine + H2O -> AMP (product: 45% of the activity with ADP-ribose) [Canales 1995]; ADP + H2O -> AMP + phosphate (27% of the activity with ADP-ribose) [Canales 1995]; ADP-ribose + H2O -> AMP + D-ribose 5-phosphate [Canales 1995, Canales 2008]; CDP-choline + H2O -> CMP + phosphocholine (140% of the activity with ADP-ribose) [Canales 1995]; CDP-ethanolamine + H2O -> CMP + phosphoethanolamine (89% of the activity with ADP-ribose) [Canales 1995]; CDP-glycerol + H2O -> CMP + phosphoglycerol (89% of the activity with ADP-ribose) [Canales 1995]; FAD + H2O -> ? (product: 39% of the activity with ADP-ribose) [Canales 1995]; IDP-ribose + H2O -> IMP + D-ribose 5-phosphate (product: 105% of the activity with ADP-ribose) [Canales 1995]; NAD+ + H2O -> ? (product: 23% of the activity with ADP-ribose) [Canales 1995]; NADH + H+ + H2O -> ? (product: 25% of the activity with ADP-ribose) [Canales 1995]; ADP + H2O -> ? (27% activity at 0.5 mM substrate compared to ADP-ribose) [Canales 2008]; ADP + H2O -> AMP + phosphate (26% of the activity with ADP-ribose) [Canales 2008]; ADP-ribose + H2O -> AMP + D-ribose 5-phosphate (100% activity at 0.5 mM substrate) [Canales 2008]; CDP-choline + H2O -> CMP + phosphocholine (156% of the activity with ADP-ribose) [Canales 2008]; CDP-choline + H2O -> CMP + phosphocholine (140% activity at 0.5 mM substrate compared to ADP-ribose) [Canales 2008]; CDP-ethanolamine + H2O -> CMP + phosphoethanolamine (84% of the activity with ADP-ribose) [Canales 2008]; CDP-ethanolamine + H2O -> ? (89% activity at 0.5 mM substrate compared to ADP-ribose) [Canales 2008]; CDP-glycerol + H2O -> CMP + phosphoglycerol (103% of the activity with ADP-ribose) [Canales 2008]; CDP-glycerol + H2O -> ? (89% activity at 0.5 mM substrate compared to ADP-ribose) [Canales 2008]; ADP-glucose, UDP-glucose, CDP-glucose, CDP, CMP, and AMP are not hydrolysed [Canales 2008]; cyclic ADP-ribose + H2O -> N1-(5-phosphoribosyl)-AMP (ADPRibase-Mn activity on cyclic ADP-ribose is 65fold less efficient than on ADP-ribose) [Canales 2009]; cyclic ADP-ribose + H2O -> N1-(5-phosphoribosyl)-AMP (product determination and analysis, cADPR is an ADPRibase-Mn ligand and substrate. ADPRibase-Mn activity on cADPR is 65fold less efficient than on ADP-ribose, the best substrate. Phosphohydrolytic pattern of the reaction, overview) [Canales 2009]
Metals and ions in Rattus norvegicus: Mn2+ (required) [Canales 1995, Canales 2009]; Mg2+ cannot substitute for Mn2+ [Canales 1995]; Mn2+ (required. Concentration of MnCl2 giving the half-maximal rate is 0.001-0.004 mM. Mn2+ cannot be replaced by Mg2+) [Canales 2008]; Mn2+ (dependent on, ADPRibase-Mn is inactive without added Mn2+, and it shows a high affinity for the cation, since saturation is observed at low-micromolar concentrations of Mn2+ well below the substrate concentration (0.5 mM), in no case can Mg2+ replace Mn2+) [Canales 2008]; Mg2+ cannot replace Mn2+ [Canales 2008]; Mn2+ (dependent on) [Canales 2009]
Inhibitors (-) in Rattus norvegicus: incubation with 2.5 mM EDTA does not affect ADPRibase-Mn activity; not inhibitory: EDTA up to 2.5 mM [Canales 2008]; o-phenanthroline (5 mM causes near full inactivation in 1.5 h) [Canales 2008]
KM in Rattus norvegicus: 0.015 mM for ADP-ribose (pH 7.5, 37°C) [Canales 1995]; 0.039 mM for ADP-ribose (pH 7.5, 37°C) [Canales 2008]; 0.039 mM for ADP-ribose (recombinant enzyme, in 50 mM Tris-HCl (pH 7.5), 0.1 mM MnCl2, at 37°C) [Canales 2008]; 0.201 mM for ADP (pH 7.5, 37°C) [Canales 2008]; 0.201 mM for ADP (recombinant enzyme, in 50 mM Tris-HCl (pH 7.5), 0.1 mM MnCl2, at 37°C) [Canales 2008]; 0.3 mM for CDP-choline (pH 7.5, 37°C) [Canales 2008]; 0.3 mM for CDP-choline (recombinant, in 50 mM Tris-HCl (pH 7.5), 0.1 mM MnCl2, at 37°C) [Canales 2008]; 0.304 mM for CDP-glycerol (pH 7.5, 37°C) [Canales 2008]; 0.304 mM for CDP-glycerol (recombinant enzyme, in 50 mM Tris-HCl (pH 7.5), 0.1 mM MnCl2, at 37°C) [Canales 2008]; 1.422 mM for CDP-ethanolamine (pH 7.5, 37°C) [Canales 2008]; 1.422 mM for CDP-ethanolamine (recombinant enzyme, in 50 mM Tris-HCl (pH 7.5), 0.1 mM MnCl2, at 37°C) [Canales 2008]; 0.17 mM for cyclic ADP-ribose (pH 8.5, 25°C) [Canales 2009]
kcat in Rattus norvegicus: 4.4 s-1 for ADP (pH 7.5, 37°C) [Canales 2008]; 4.4 s-1 for ADP (recombinant enzyme, in 50 mM Tris-HCl (pH 7.5), 0.1 mM MnCl2, at 37°C) [Canales 2008]; 12.8 s-1 for ADP-ribose (pH 7.5, 37°C) [Canales 2008]; 12.8 s-1 for ADP-ribose (recombinant enzyme, in 50 mM Tris-HCl (pH 7.5), 01 mM MnCl2, at 37°C) [Canales 2008]; 28.1 s-1 for CDP-glycerol (pH 7.5, 37°C) [Canales 2008]; 28.1 s-1 for CDP-glycerol (recombinant enzyme, in 50 mM Tris-HCl (pH 7.5), 0.1 mM MnCl2, at 37°C) [Canales 2008]; 28.5 s-1 for CDP-choline (pH 7.5, 37°C) [Canales 2008]; 28.5 s-1 for CDP-choline (recombinant enzyme, in 50 mM Tris-HCl (pH 7.5), 0.1 mM MnCl2, at 37°C) [Canales 2008]; 41.3 s-1 for CDP-ethanolamine (pH 7.5, 37°C) [Canales 2008]; 41.3 s-1 for CDP-ethanolamine (recombinant enzyme, in 50 mM Tris-HCl (pH 7.5), 0.1 mM MnCl2, at 37°C) [Canales 2008]; 0.87 s-1 for cyclic ADP-ribose (pH 8.5, 25°C) [Canales 2009]
Specific activity in Rattus norvegicus: 18.2 µmol/min/mg (pH 7.5, 37°C) [Canales 1995]
Source tissue in Rattus norvegicus: liver [Canales 1995, Canales 2008]; skeletal muscle [Canales 2008]; spleen (ADPRibase-Mn activity in spleen is 2.5-5fold higher than in liver and muscle) [Canales 2008]; splenocyte [Canales 2008]; thymus (ADPRibase-Mn activity in thymus is 2.5-5fold higher than in liver and muscle) [Canales 2008]
Subunits in Rattus norvegicus: monomer (1 * 39360, calculated, 1 * 40000, SDS-PAGE, enzyme plus N-terminal extension GPLGSPNS left after proteolysis of recombinant fusion protein) [Canales 2008]; monomer (1 * 30000, gel filtration) [Canales 2008]
Molecular weight in Rattus norvegicus: 32000 Da (gel filtration) [Canales 1995]; 30000 Da (gel filtration) [Canales 2008]; 38000 Da (SDS-PAGE) [Canales 2008]; 39360 Da (calculated from amino acid sequence) [Canales 2008]; 40000 Da (1 * 39360, calculated, 1 * 40000, SDS-PAGE, enzyme plus N-terminal extension GPLGSPNS left after proteolysis of recombinant fusion protein) [Canales 2008]
pH optimum in Rattus norvegicus: 9 [Canales 1995]; 6-8 (activity towards ADP- and CDP-alcohols) [Canales 2008]; 8-8.5 [Canales 2008]; 8-8.5 (ADP-ribose hydrolase activity) [Canales 2008]; 7.5-8.5 (assay at) [Canales 2009]
pH range in Rattus norvegicus: 6-10 [Canales 2008]
Temperature optimum in Rattus norvegicus: 25 °C (assay at) [Canales 2009]
pI in Rattus norvegicus: 4.3 (isoelectric focusing) [Canales 1995]
pH stability in Rattus norvegicus: 6-8 (the activities towards ADP and CDP-alcohols are highest at pH 6-8 and decrease abruptly at higher pH) [Canales 2008]
Storage in Rattus norvegicus: -20°C, 1 mM EDTA, stable for months [Canales 2008]
Crystal structure in Rattus norvegicus: homology modeling based on crystal structure of the Danio rerio protein, Protein Data Base entry 2NXF, and docking of ADP-ribose [Canales 2008]; coordinates of rat ADPRibase-Mn, modelled by homology to the X-ray structure of its zebrafish orthologue, taken from the SWISS-MODEL repository, accession code q5m88. cADPR docking to a model of ADPRibase-Mn and molecular dynamics simulation, ADPRibase-Mn complexes with docked ligands show the active center in a closed conformation, overview [Canales 2009]
Cloning in Rattus norvegicus: expressed in Escherichia coli BL21 cells [Canales 2008]; expression as GST-fusion protein [Canales 2008]
Purification in Rattus norvegicus: glutathione-Sepharose column chromatography [Canales 2008]; recombinant GSt-fusion protein, in-column proteolysis of fusion [Canales 2008]
Names used in Rattus norvegicus: ADPRibase-I (isozyme) [Canales 2008]; ADPRibase-II (isozyme) [Canales 2008]; ADPRibase-Mn [Canales 2008, Canales 2009]; Mn2+-dependent ADP-ribose/CDP-alcohol pyrophosphatase [Canales 2008, Canales 2009]; Mn(2+)-dependent ADP-ribose/CDP-alcohol pyrophosphatase [Canales 2009]

Protein in Danio rerio: adprm (Q7T291) [Rodrigues 2012]
Substrates and products in Danio rerio: 2',3'-cAMP + H2O -> ? [Rodrigues 2012]; ADP + H2O -> AMP + phosphate [Rodrigues 2012]; ADP-ribose + H2O -> AMP + D-ribose 5-phosphate [Rodrigues 2012]; CDP-choline + H2O -> CMP + phosphocholine [Rodrigues 2012]; CDP-ethanolamine + H2O -> CMP + phosphoethanolamine [Rodrigues 2012]; CDP-glycerol + H2O -> CMP + phosphoglycerol [Rodrigues 2012]; cyclic ADP-ribose + H2O -> N1-(5-phosphoribosyl)-AMP [Rodrigues 2012]; very poor substrate: cyclic ADP-ribose. No substrate: ADP-glucose, UDP-glucose, CDP-glucose, CDP, CMP, AMP or 3',5'-cAMP [Rodrigues 2012]
Metals and ions in Danio rerio: Mg2+ (about 25% of the activity with Mn2+) [Rodrigues 2012]; Mn2+ (required, similar activatory effects with all the substrates tested. Km values around 1 microM and 2.5 mM Mn2+ for ADP-ribose hydrolysis) [Rodrigues 2012]
KM in Danio rerio: 0.053 mM for ADP-ribose (wild-type, pH 7.5, temperature not specified in the publication) [Rodrigues 2012]; 0.071 mM for ADP-ribose (mutant H97A, pH 7.5, temperature not specified in the publication) [Rodrigues 2012]; 0.19 mM for cyclic ADP-ribose (wild-type, pH 7.5, temperature not specified in the publication) [Rodrigues 2012]; 0.76 mM for 2',3'-cAMP (wild-type, pH 7.5, temperature not specified in the publication) [Rodrigues 2012]; 1.7 mM for 2',3'-cAMP (mutant H97A, pH 7.5, temperature not specified in the publication) [Rodrigues 2012]; 2 mM for CDP-glycerol (wild-type, pH 7.5, temperature not specified in the publication) [Rodrigues 2012]; 2.65 mM for ADP (wild-type, pH 7.5, temperature not specified in the publication) [Rodrigues 2012]; 3.9 mM for CDP-ethanolamine (wild-type, pH 7.5, temperature not specified in the publication) [Rodrigues 2012]; 6.3 mM for CDP-glycerol (mutant H97A, pH 7.5, temperature not specified in the publication) [Rodrigues 2012]; 12 mM for CDP-choline (wild-type, pH 7.5, temperature not specified in the publication) [Rodrigues 2012]; 19 mM for ADP (mutant H97A, pH 7.5, temperature not specified in the publication) [Rodrigues 2012]; 31 mM for CDP-ethanolamine (mutant H97A, pH 7.5, temperature not specified in the publication) [Rodrigues 2012]; 43 mM for CDP-choline (mutant H97A, pH 7.5, temperature not specified in the publication) [Rodrigues 2012]
kcat in Danio rerio: 0.005 s-1 for cyclic ADP-ribose (wild-type, pH 7.5, temperature not specified in the publication) [Rodrigues 2012]; 0.2 s-1 for ADP (mutant H97A, pH 7.5, temperature not specified in the publication) [Rodrigues 2012]; 0.4 s-1 for ADP-ribose (mutant H97A, pH 7.5, temperature not specified in the publication) [Rodrigues 2012]; 0.8 s-1 for CDP-choline (mutant H97A, pH 7.5, temperature not specified in the publication) [Rodrigues 2012]; 0.8 s-1 for CDP-glycerol (mutant H97A, pH 7.5, temperature not specified in the publication) [Rodrigues 2012]; 1.8 s-1 for ADP (wild-type, pH 7.5, temperature not specified in the publication) [Rodrigues 2012]; 2.1 s-1 for CDP-ethanolamine (mutant H97A, pH 7.5, temperature not specified in the publication) [Rodrigues 2012]; 16.9 s-1 for 2',3'-cAMP (wild-type, pH 7.5, temperature not specified in the publication) [Rodrigues 2012]; 18 s-1 for ADP-ribose (wild-type, pH 7.5, temperature not specified in the publication) [Rodrigues 2012]; 29.7 s-1 for 2',3'-cAMP (mutant H97A, pH 7.5, temperature not specified in the publication) [Rodrigues 2012]; 67.2 s-1 for CDP-choline (wild-type, pH 7.5, temperature not specified in the publication) [Rodrigues 2012]; 95.6 s-1 for CDP-glycerol (wild-type, pH 7.5, temperature not specified in the publication) [Rodrigues 2012]; 125.2 s-1 for CDP-ethanolamine (wild-type, pH 7.5, temperature not specified in the publication) [Rodrigues 2012]
kcat/KM in Danio rerio: 0.011 mM-1 s-1 for ADP (mutant H97A, pH 7.5, temperature not specified in the publication) [Rodrigues 2012]; 0.02 mM-1 s-1 for CDP-choline (mutant H97A, pH 7.5, temperature not specified in the publication) [Rodrigues 2012]; 0.028 mM-1 s-1 for cyclic ADP-ribose (wild-type, pH 7.5, temperature not specified in the publication) [Rodrigues 2012]; 0.07 mM-1 s-1 for CDP-ethanolamine (mutant H97A, pH 7.5, temperature not specified in the publication) [Rodrigues 2012]; 0.12 mM-1 s-1 for CDP-glycerol (mutant H97A, pH 7.5, temperature not specified in the publication) [Rodrigues 2012]; 0.66 mM-1 s-1 for ADP (wild-type, pH 7.5, temperature not specified in the publication) [Rodrigues 2012]; 5.6 mM-1 s-1 for CDP-choline (wild-type, pH 7.5, temperature not specified in the publication) [Rodrigues 2012]; 5.9 mM-1 s-1 for ADP-ribose (mutant H97A, pH 7.5, temperature not specified in the publication) [Rodrigues 2012]; 18 mM-1 s-1 for 2',3'-cAMP (mutant H97A, pH 7.5, temperature not specified in the publication) [Rodrigues 2012]; 22 mM-1 s-1 for 2',3'-cAMP (wild-type, pH 7.5, temperature not specified in the publication) [Rodrigues 2012]; 32 mM-1 s-1 for CDP-ethanolamine (wild-type, pH 7.5, temperature not specified in the publication) [Rodrigues 2012]; 48 mM-1 s-1 for CDP-glycerol (wild-type, pH 7.5, temperature not specified in the publication) [Rodrigues 2012]; 340 mM-1 s-1 for ADP-ribose (wild-type, pH 7.5, temperature not specified in the publication) [Rodrigues 2012]
Variants in Danio rerio: H97A (severe reduction of activtiy) [Rodrigues 2012]
pH optimum in Danio rerio: 8.5 [Rodrigues 2012]
pH range in Danio rerio: 7.6 (half-maximum activity) [Rodrigues 2012]; 9.2 (half-maximum activity) [Rodrigues 2012]
Crystal structure in Danio rerio: substrate-docking studies point to a role of His-97 in catalysis by orientation, and to a bidentate water bridging the dinuclear metal center as the potential nucleophile [Rodrigues 2012]
Names used in Danio rerio: ADPRibase-Mn [Rodrigues 2012]; Adprm [Rodrigues 2012]

References:
[Canales 1995] Canales, J.; Pinto, R.M.; Costas, M.J.; Hernandez, M.T.; Miro, A.; Bernet, D.; Fernandez, A.; Cameselle, J.C. Rat liver nucleoside diphosphosugar or diphosphoalcohol pyrophosphatase different from nucleotide pyrophosphatase or phosphodiesterase I: substrate specificities of Mg2+- and/or Mn2+-depeneent hydrolases acting on ADP-ribose (1995), Biochim. Biophys. Acta, 1246, 167-177.
[Canales 2008] Canales, J.; Fernandez, A.; Ribeiro, J.M.; Cabezas, A.; Rodrigues, J.R.; Cameselle, J.C.; Costas, M.J. Mn2+-dependent ADP-ribose/CDP-alcohol pyrophosphatase: a novel metallophosphoesterase family preferentially expressed in rodent immune cells (2008), Biochem. J., 413, 103-113.
[Canales 2009] Canales, J.; Fernandez, A.; Rodrigues, J.R.; Ferreira, R.; Ribeiro, J.M.; Cabezas, A.; Costas, M.J.; Cameselle, J.C. Hydrolysis of the phosphoanhydride linkage of cyclic ADP-ribose by the Mn(2+)-dependent ADP-ribose/CDP-alcohol pyrophosphatase (2009), FEBS Lett., 583, 1593-1598.
[Cabezas 2015] Cabezas, A.; Ribeiro, J.; Rodrigues, J.; Lopez-Villamizar, I.; Fernandez, A.; Canales, J.; Pinto, R.; Costas, M.; Cameselle, J. Molecular bases of catalysis and ADP-ribose preference of human Mn2+-dependent adpribose/CDP-alcohol diphosphatase and conversion by mutagenesis to a preferential cyclic ADP-ribose phosphohydrolase (2015), PLoS ONE, 10, e0118680.
[Rodrigues 2012] Rodrigues, J.; Fernandez, A.; Canales, J.; Cabezas, A.; Ribeiro, J.; Costas, M.; Cameselle, J. Characterization of Danio rerio Mn2+-dependent ADP-ribose/CDP-alcohol diphosphatase, the structural prototype of the ADPRibase-Mn-like protein family (2012), PLoS ONE, 7, e42249.
[Ribeiro 2018] Ribeiro, J.M.; Canales, J.; Cabezas, A.; Rodrigues, J.R.; Pinto, R.M.; Lopez-Villamizar, I.; Costas, M.J.; Cameselle, J.C. Specific cyclic ADP-ribose phosphohydrolase obtained by mutagenic engineering of Mn2+-dependent ADP-ribose/CDP-alcohol diphosphatase (2018), Sci. Rep., 8, 1036 .